Pathway: molybdopterin biosynthesis
Organism: Solanum lycopersicum (Tomato) (Lycopersicon esculentum)

Class: Cofactor biosynthesis

Member: Molybdenum cofactor sulfurase, gene FLACCA, UniProt Q8LGM7, EC 2.8.1.9
  Mo-molybdopterin + L-cysteine + AH2 = thio-Mo-molybdopterin + L-alanine + A + H2O [RHEA:42636]
  Cofactors: pyridoxal 5'-phosphate
  Function: Sulfurates the molybdenum cofactor. Sulfation of molybdenum is essential for xanthine dehydrogenase (XDH) and aldehyde oxidase (ADO) enzymes in which molybdenum cofactor is liganded by 1 oxygen and 1 sulfur atom in active form.
  Evidence for the pathway: by similarity
